TAS2R10: pathway-derived functional interactions
Reactome functional interaction network. Organism: Homo sapiens.

- TAS2R10 is functionally linked, without direction, to [same complex, shared input] GNAI1, GNAI2, GNAI3, GNAT3, GNB1, GNG2.
- TAS2R10 is functionally linked, without direction, to [same complex] GNB3, GNG13.
- TAS2R10 is inhibited by (-) [inhibition] GPSM1, GPSM3.